Subunit: ABI1
Organism: Homo sapiens

Complexes listed under this subunit:
1. ABI1, BRK1, CYFIP2, WASF3, NCKAP1 [KEGG-MEDICUS]
2. ABI1, BRK1, WASF1, CYFIP2, NCKAP1 [KEGG-MEDICUS]
3. ABI1, BRK1, CYFIP2, NCKAP1, WASF2 [KEGG-MEDICUS]
4. CYFIP1, ABI1, BRK1, WASF3, NCKAP1 [KEGG-MEDICUS]
5. WRC complex: CYFIP1, ABI1, BRK1, WASF1, NCKAP1 [KEGG-MEDICUS, SIGNOR]
6. ABI1-WASF2 complex: ABI1, WASF2 [CORUM, Compleat, KEGG-MEDICUS; PMID 16155590]
7. Wave-2 complex: CYFIP1, ABI1, CYFIP2, ABI2, NCKAP1, WASF2 [Compleat; PMID 14765121]
8. WAVE complex: CYFIP1, ABI1, BRK1, NCKAP1, WASF2 [CORUM, Compleat, KEGG-MEDICUS, SIGNOR; PMID 15070726]